Reaction: Protoporphyrin (MNXM1364477) + 2 H2O (WATER) = protoporphyrinogen IX (MNXM351) + O2 (MNXM735438)
Not balanced or not checked.
Compounds:
- Protoporphyrin (MNXM1364477; seedM:cpd01476), C34H32N4O4, charge -2, SMILES C=CC1=C2/C=C3NC(=C\C4=N/C(=C\C5=N/C(=C\C(=C1C)N2)C(C)=C5CCC(=O)[O-])C(CCC(=O)[O-])=C4C)\C(C=C)=C\3C
- H2O (WATER; mnx:WATER), H2O, charge 0, SMILES [H]O[H]
- protoporphyrinogen IX (MNXM351; chebi:57307), C34H38N4O4, charge -2, SMILES C=CC1=C2CC3=C(C)C(C=C)=C(CC4=C(C)C(CCC(=O)[O-])=C(CC5=C(CCC(=O)[O-])C(C)=C(CC(=C1C)N2)N5)N4)N3
- O2 (MNXM735438; chebi:15379), O2, charge 0, SMILES O=O

The same reaction in each source database:
- ModelSEED: O2 + ProtoporphyrinogenIX = 2 H2O + 2 H+ + Protoporphyrin

Names: R_Protoporphyrinogen_IX_oxygen_oxidoreductase; R_R03222_c; protoporphyrinogen oxidase

Source identifiers: ModelSEED rxn12219
MetaNetX MNXR136817
